Pathway figure: Not Only Immune Escape—The Confusing Role of the TRP Metabolic Pathway in Carcinogenesis
Paper: Not Only Immune Escape—The Confusing Role of the TRP Metabolic Pathway in Carcinogenesis. Iwona Kwiatkowska, et al. Cancers (Basel). 2021 Jun;13(11):2667. PMC8198784, F7
Possible Homo sapiens genes, matched automatically to the figure's text: WARS1, FGF1, CDKN1A, SLC12A9, TCEAL1, NSG1, H3P16

Caption: Antitumor effects of KYNA. a7nAChR—alpha-7 nicotinic receptor; FGF-1- fibroblast growth factor-1; KYNA—kynurenic acid; p21 Waf1/Cip1—cyclin-dependent kinase inhibitor 1.
